DRAP1 (Homo sapiens): relations recorded in Comparative Toxicogenomics Database
This database curates links between chemicals and genes. Its gene-to-gene pairs are inferred by rule, often only because both genes are linked to the same chemical, so the cited papers may not show a direct effect.

DRAP1 has its expression controlled by FGF2 [PMID 37664457]; INS [PMID 28628672].
DRAP1 is affected by 3-isobutyl-1-methyl-7H-xanthine [PMID 28628672]; 4,4'-sulfonyldiphenol [PMID 28628672]; Licochalcone B [PMID 33647349]; N(alpha)-methyl-L-tryptophan [PMID 31054353]; all-trans-retinoic acid [PMID 16054129]; aristolochic acid A [PMID 33212167]; benzo[a]pyrene [PMID 21632981, 27901495]; bisphenol A [PMID 28628672, 29275510, 33221593, 35598803]; butan-1-ol [PMID 29432896]; chloropicrin [PMID 26352163]; cobalt dichloride [PMID 19376846]; copper(II) sulfate [PMID 19549813]; cyclosporin A [PMID 25562108]; dexamethasone [PMID 28628672]; indometacin [PMID 28628672]; ivermectin [PMID 32959892]; paracetamol [PMID 22230336, 29067470]; picoxystrobin [PMID 33512557]; quercetin [PMID 21632981]; temozolomide [PMID 31758290]; valproic acid [PMID 29154799].